Caption: Oncogenic mutations in the KRAS oncogene cause KRAS activation, which is present in 90–95% of PC and serves as the driver of PC. The Raf/MEK/ERK oncogenic pathway is the major downstream effector of KRAS [45]. PR55α/PP2A was shown to facilitate the activation of the Raf/MEK/ERK signaling pathway by dephosphorylating the inhibitory sites in Raf and KSR1 [16, 17]. Raf1 activation can block MST activity in activating LATS1/2. Conversely, the activation of LATS1/2 can suppress Raf1 [36–38]. YAP oncogene activation is required for KRAS-driven PC progression [26–28]. Our studies show that PR55α-associated PP2A promotes YAP activation by inhibiting the LATS/MOB1 auto-activation loop and dephosphorylating YAP, thus stabilizing YAP protein [19]. Our previous studies also identified a positive feedback regulation of the MST/LATS cascade by PR55α expression [19]. However, this PR55α-stimulated MST/LATS signaling was abolished by oncogenic KRASG12D
Paper: PR55α subunit of protein phosphatase 2A supports KRASG12D-driven tumorigenesis that requires YAP activation. Christopher B. Jenkins, et al. Oncogene. 2025 Sep;44(34). PMC12934529, F8
Pathway figure: Working model of the cooperation of PR55A/PP2A with KRAS signaling in driving tumorigenesis
